Anthocyanin biosynthetic pathway switched by metalloregulator PbrR to enable a biosensor for the detection of lead toxicity
Anthocyanin biosynthetic pathway switched by metalloregulator PbrR to enable a biosensor for the detection of lead toxicity. Yan Guo, et al. Front Microbiol. 2022;13:975421. PMC9577363, F1

Reconstruction of the anthocyanidin biosynthetic pathway under the control of Pb(II)-responsive genetic element. The anthocyanidin biosynthesis genes cluster was artificially synthesized and inserted downstream of the divergent pbr promote to assemble Pb(II) biosensing construct. Anthocyanidin synthase originating from Petunia hybrida and 3-O-glycosyltransferase originating from Arabidopsis thaliana are expected to be transcribed and translated as a bicistronic unit when the metabolically engineered bacterium is exposed to bioavailable Pb(II). The anthocyanidin cyanidin 3-O-Glucoside is biosynthesized by catalyzing the production of cyanidin from the substrate catechin by ANS and transferring a glucose group to cyanidin to yield C3G by 3GT. Water-soluble CACD will be secreted by biosensor cells and quantitatively measured at 428 nm in a 96-well microplate.
